Relations of Homo sapiens HLA-DRB4 in Comparative Toxicogenomics Database, through Pathway Commons

HLA-DRB4 is affected by (-)-demecolcine [PMID 23649840]; 2,3,7,8-tetrachlorodibenzodioxine [PMID 17101203, 21296121]; Lactic Acid [PMID 30851411]; Manganese [PMID 17175027]; Vincristine [PMID 23649840]; benzo[a]pyrene [PMID 22316170]; butanal [PMID 26079696]; carcinogenic agent [PMID 22269147]; ethyl methanesulfonate [PMID 23649840]; irinotecan [PMID 18927307]; manganese(II) chloride [PMID 17175027]; methotrexate [PMID 24449571]; methyl methanesulfonate [PMID 23649840]; mutagen [PMID 22269147]; quercitrin [PMID 25193878]; sulforaphane [PMID 26833863]; temozolomide [PMID 31758290]; zoledronic acid [PMID 24714768].